Regulated entity: LHFPL5
Type: protein
Organism: Homo sapiens
Identifier: Q8TAF8
Protein name: LHFPL tetraspan subfamily member 5 protein

Curated causal relations that act on it:
1. TIP-LINK complex (complex: MYO7A, USH1G, PCDH15, CDH23, USH1C) up-regulates the activity of LHFPL5 by binding.
  Evidence (PMID 23217710; Mus musculus, inner ear): We conclude that the transmembrane and membrane proximal CR domain of PCDH15 mediate interaction with TMHS. Based on the interdependence of PCDH15 and TMHS for their efficient localization to stereocilia, we reasoned that interaction between the two proteins might regulate their effective cell surface transport.